Relations of Homo sapiens IFFO2 in Comparative Toxicogenomics Database, through Pathway Commons
Pathway Commons computed the links between genes from records about chemicals. Many just mean that two genes share a chemical or a treatment in the cited papers.

IFFO2 has its expression controlled by NOG [PMID 27188386]; PPARA [PMID 19710929]; TGFB1 [PMID 30165855].
IFFO2 is affected by (-)-demecolcine [PMID 23649840]; 17beta-estradiol [PMID 30165855, 31614463]; Arsenic [PMID 32525701]; aflatoxin B1 [PMID 27153756]; aristolochic acid A [PMID 33212167]; benzo[a]pyrene [PMID 30157460]; bis(2-ethylhexyl) phthalate [PMID 31163220]; butan-1-ol [PMID 29432896]; butanal [PMID 26079696]; carbamazepine [PMID 25979313]; cyclosporin A [PMID 27989131]; dicrotophos [PMID 28302478]; dorsomorphin [PMID 27188386]; formaldehyde [PMID 20655997]; methylmercury chloride [PMID 28001369]; nickel atom [PMID 23195993]; paracetamol [PMID 29067470]; phenylmercury acetate [PMID 26272509, 27188386]; pirinixic acid [PMID 19710929]; potassium chromate [PMID 22714537]; sunitinib [PMID 31533062]; temozolomide [PMID 31758290]; trichostatin A [PMID 24935251]; tris(2-butoxyethyl) phosphate [PMID 29024780]; urethane [PMID 28818685].
IFFO2 is affected by valproic acid [PMID 28001369, 29154799]; zoledronic acid [PMID 24714768].